Proposed models for iron-dependent and iron-independent IRP2 regulation
Molecular control of vertebrate iron homeostasis by iron regulatory proteins. Michelle L. Wallander, et al. Biochim Biophys Acta. ;1763(7):668-689. PMC2291536, F5

Proposed models for iron-dependent and iron-independent IRP2 regulation. Iron-dependent pathway: iron and/or heme transiently bind IRP2 modifying a specific amino acid(s), which is then recognized by a specific E3-ubiquitin ligase (HOIL-1) leading to IRP2 ubiquitination (UB) and proteasomal degradation. Alternatively, iron/oxygen activates a 2-OG-dioxygenase that hydroxylates IRP2, which provides a target site for a specific E3-ubiquitin ligase. NO+ stimulates IRP2 degradation while NO−stabilizes IRP2. Hypoxia, iron chelators and the 2-OG-dioxygenase inhibitor DMOG also stabilize IRP2. Proteasome inhibitors block IRP2 degradation. IRP2 iron-independent pathway: phosphorylation regulates IRP2 RNA binding activity independent of iron. IRP2 can switch between a high-affinity phosphorylated form and a low-affinity dephosphorylated form, which are regulated by specific protein kinases and phosphatases. Both forms are substrates for iron-mediated degradation. IRP2 phosphorylation may allow IRP2 to alter iron-homeostasis independent of cellular iron concentration. IRP2 is displayed based on m-acon structure with three domains (I–III) connected by a linker to domain IV.
